1-heptadecanoyl-sn-glycero-3-phosphocholine + hexacosanoyl-CoA = 1-heptadecanoyl-2-hexacosanoyl-sn-glycero-3-phosphocholine + CoA
Rhea reaction RHEA:87879

Left side:
- 1-heptadecanoyl-sn-glycero-3-phosphocholine: CHEBI:74340; formula C25H52NO7P, charge 0; SMILES CCCCCCCCCCCCCCCCC(=O)OC[C@@H](O)COP(=O)([O-])OCC[N+](C)(C)C
- hexacosanoyl-CoA [hexacosanoyl-CoA(4−)]: CHEBI:64868; formula C47H82N7O17P3S, charge -4; SMILES CCCCCCCCCCCCCCCCCCCCCCCCCC(=O)SCCNC(=O)CCNC(=O)[C@H](O)C(C)(C)COP(=O)([O-])OP(=O)([O-])OC[C@H]1O[C@@H](n2cnc3c(N)ncnc32)[C@H](O)[C@@H]1OP(=O)([O-])[O-]
Right side:
- 1-heptadecanoyl-2-hexacosanoyl-sn-glycero-3-phosphocholine: CHEBI:747777; formula C51H102NO8P, charge 0
- CoA [coenzyme A(4−)]: CHEBI:57287; formula C21H32N7O16P3S, charge -4; SMILES CC(C)(COP(=O)([O-])OP(=O)([O-])OC[C@H]1O[C@@H](n2cnc3c(N)ncnc32)[C@H](O)[C@@H]1OP(=O)([O-])[O-])[C@@H](O)C(=O)NCCC(=O)NCCS
Status: approved, chemically balanced.
Specific form of: a 1-acyl-sn-glycero-3-phosphocholine + an acyl-CoA = a 1,2-diacyl-sn-glycero-3-phosphocholine + CoA (RHEA:12937)

Literature: PMID:41478358
